Reaction: Reduced acceptor + Steroid 1,3-dione = 1-Hydroxy-3-oxo-steroid + Acceptor
Not balanced or not checked.
Compounds:
- Reduced acceptor (MNXM1102419; keggC:C00030)
- Steroid 1,3-dione (MNXM1130096; keggC:C22326), C19H28O2, charge 0, SMILES CC12CCCC1C1CCC3CC(=O)CC(=O)C3(C)C1CC2
- 1-Hydroxy-3-oxo-steroid (MNXM1130097; keggC:C22327), C19H30O2, charge 0, SMILES CC12CCCC1C1CCC3CC(=O)CC(O)C3(C)C1CC2
- Acceptor (MNXM8975; keggC:C00028)

The same reaction in each source database:
- KEGG: 1-Hydroxy-3-oxo-steroid + Acceptor <=> Steroid 1,3-dione + Reduced acceptor

Names: 3-oxo-Delta(1)-steroid hydratase/dehydrogenase
EC numbers: 1.17.99.11 (3-oxo-Delta(1)-steroid hydratase/dehydrogenase)
Source identifiers: KEGG R12680
MetaNetX MNXR192768
